MNXR161700: Phospholipid: diacylglycerol acyltransferase (14:0/20:5(5Z,8Z,11Z,14Z,17Z)/14:0)

Reaction: 1,2-Diacyl-sn-glycerol(14:0/20:5(5Z,8Z,11Z,14Z,17Z)) + Phosphatidylethanolamine(16:0/14:0) = Triacylglycerol (14:0/20:5(5Z,8Z,11Z,14Z,17Z)/14:0) + 1-hexadecanoyl-sn-glycero-3-phosphoethanolamine
Not balanced or not checked.
Compounds:
- 1,2-Diacyl-sn-glycerol(14:0/20:5(5Z,8Z,11Z,14Z,17Z)) (MNXM1091508; biggM:12dgr140205n3)
- Phosphatidylethanolamine(16:0/14:0) (MNXM1093845; biggM:pe160140)
- Triacylglycerol (14:0/20:5(5Z,8Z,11Z,14Z,17Z)/14:0) (MNXM1094162; biggM:tag140205n3140)
- 1-hexadecanoyl-sn-glycero-3-phosphoethanolamine (MNXM32511; chebi:73004), C21H44NO7P, charge 0, SMILES CCCCCCCCCCCCCCCC(=O)OC[C@@H](O)COP(=O)([O-])OCC[NH3+]

The same reaction in each source database:
- BiGG PLDAGAT_MYRS_EPA_MYRS_PE_10_c (Phospholipid: diacylglycerol acyltransferase (14:0/20:5(5Z,8Z,11Z,14Z,17Z)/14:0)): 1-Acyl-sn-glycero-3-phosphoethanolamine (n-C16:0) + Triacylglycerol (14:0/20:5(5Z,8Z,11Z,14Z,17Z)/14:0) = 1,2-Diacyl-sn-glycerol(14:0/20:5(5Z,8Z,11Z,14Z,17Z)) + Phosphatidylethanolamine(16:0/14:0)
